2 3-(4-hydroxyphenyl)pyruvate + AH2 + 2 ATP + O2 = aspulvinone E + A + 2 AMP + CO2 + 2 diphosphate + H2O + H(+)
Rhea reaction RHEA:63824

Left side:
- 2 x 3-(4-hydroxyphenyl)pyruvate: CHEBI:36242; formula C9H7O4, charge -1; SMILES O=C([O-])C(=O)Cc1ccc(O)cc1
- 2 x ATP [ATP(4−)]: CHEBI:30616; formula C10H12N5O13P3, charge -4; SMILES Nc1ncnc2c1ncn2[C@@H]1O[C@H](COP(=O)([O-])OP(=O)([O-])OP(=O)([O-])[O-])[C@@H](O)[C@H]1O
- AH2 [hydrogen donor]: CHEBI:17499; formula H2R, charge 0; SMILES [H]*[H]
- O2 [dioxygen]: CHEBI:15379; formula O2, charge 0; SMILES O=O
Right side:
- aspulvinone E [aspulvinone E(1−)]: CHEBI:58240; formula C17H11O5, charge -1; SMILES O=C1O/C(=C\c2ccc(O)cc2)C([O-])=C1c1ccc(O)cc1
- A [hydrogen acceptor]: CHEBI:13193; formula R, charge 0; SMILES *
- CO2 [carbon dioxide]: CHEBI:16526; formula CO2, charge 0; SMILES O=C=O
- H2O [water]: CHEBI:15377; formula H2O, charge 0; SMILES O
- H(+) [hydron]: CHEBI:15378; formula H, charge 1; SMILES [H+]
- 2 x AMP [adenosine 5'-monophosphate(2−)]: CHEBI:456215; formula C10H12N5O7P, charge -2; SMILES Nc1ncnc2c1ncn2[C@@H]1O[C@H](COP(=O)([O-])[O-])[C@@H](O)[C@H]1O
- 2 x diphosphate [diphosphate(3−)]: CHEBI:33019; formula HO7P2, charge -3; SMILES O=P([O-])([O-])OP(=O)([O-])O
Reaction SMILES (left to right): O=C([O-])C(=O)CC1=CC=C(O)C=C1.O=C([O-])C(=O)CC1=CC=C(O)C=C1.[H]*[H].NC1=NC=NC2=C1N=CN2[C@@H]1O[C@H](COP(=O)([O-])OP(=O)([O-])OP(=O)([O-])[O-])[C@@H](O)[C@H]1O.NC1=NC=NC2=C1N=CN2[C@@H]1O[C@H](COP(=O)([O-])OP(=O)([O-])OP(=O)([O-])[O-])[C@@H](O)[C@H]1O.O=O>>O=C1O/C(=C\C2=CC=C(O)C=C2)C([O-])=C1C1=CC=C(O)C=C1.*.NC1=NC=NC2=C1N=CN2[C@@H]1O[C@H](COP(=O)([O-])[O-])[C@@H](O)[C@H]1O.NC1=NC=NC2=C1N=CN2[C@@H]1O[C@H](COP(=O)([O-])[O-])[C@@H](O)[C@H]1O.O=C=O.O=P([O-])([O-])OP(=O)([O-])O.O=P([O-])([O-])OP(=O)([O-])O.[H]O[H].[H+]
Status: approved, chemically balanced.

Enzymes curated in Swiss-Prot (2 proteins, 1 organisms):
- Aspergillus terreus (strain NIH 2624 / FGSC A1156): melA, Aspulvinone E synthetase melA (Q0CRX1; physiological direction left-to-right; experimental; PMID:27133313, PMID:29270299, PMID:29305695); apvA, Nonribosomal peptide synthetase apvA (Q0CWD0; physiological direction left-to-right; experimental; PMID:23841722, PMID:28791090, PMID:29305695)

Literature: PMID:29305695, PMID:27133313
